# (R)-2,3-Dihydroxy-3-methylbutanoate
KEGG compound C04272
Also called: (R)-2,3-Dihydroxy-isovalerate; (R)-2,3-Dihydroxy-isovaleric acid; (2R)-2,3-Dihydroxy-3-methylbutanoate; (2R)-2,3-Dihydroxy-3-methylbutanoic acid

[Properties]
- Formula: C5H10O4
- Exact mass: 134.0579
- Mol weight: 134.13

[Reactions]
- (R)-2,3-Dihydroxy-3-methylbutanoate + NADP+ <=> (S)-2-Acetolactate + NADPH + H+ (R04439, EC 1.1.1.383, 1.1.1.86)
- (R)-2,3-Dihydroxy-3-methylbutanoate + NADP+ <=> 3-Hydroxy-3-methyl-2-oxobutanoic acid + NADPH + H+ (R04440, EC 1.1.1.86)
- (R)-2,3-Dihydroxy-3-methylbutanoate <=> 3-Methyl-2-oxobutanoic acid + H2O (R04441, EC 4.2.1.9)
- (R)-2,3-Dihydroxy-3-methylbutanoate + NAD+ <=> (S)-2-Acetolactate + NADH + H+ (R10916, EC 1.1.1.382, 1.1.1.383)

[Pathways]
- Valine, leucine and isoleucine biosynthesis (map00290)
- Pantothenate and CoA biosynthesis (map00770)
- Metabolic pathways (map01100)
- Biosynthesis of secondary metabolites (map01110)
- 2-Oxocarboxylic acid metabolism (map01210)
- Biosynthesis of amino acids (map01230)

[Modules]
- Valine/isoleucine biosynthesis, pyruvate => valine / 2-oxobutanoate => isoleucine (M00019)

[Classification]
- Lipids > FA  Fatty acyls > FA01 Fatty Acids and Conjugates > FA0105 Hydroxy fatty acids

[Cross-references]
- PubChem: 6935
- ChEBI: 15684 49072
- LIPIDMAPS: LMFA01050453
- PDB-CCD: XAI[PDBj]
- J-GLOBAL: J57.649B
